NEU4: pathway-derived functional interactions
Reactome functional interaction network. Organism: Homo sapiens.

- NEU4 acts on [catalysis] PSAP.
- NEU4 is acted on by [expression control] HNF4A.
- NEU4 is functionally linked, without direction, to [same complex] CTSA, GLB1.